Published model iRS1597: Anthocyanin biosynthesis
Organism: Arabidopsis thaliana
7 reactions and 2 genes.
The model file names no subsystems; reactions are grouped by the subsystem or pathway that their identifiers have in BiGG, VMH, KEGG or MetaCyc, so a group may be only a fragment of its pathway.

reaction | equation | compartment | EC | gene rule | PMID
UDP-glucose:anthocyanidin 3-O-D-glucosyltransferase | UDP + Chrysanthemin => UDP-glucose + Cyanidin | cytoplasm | - | - | -
R07911_c | UDP + H+ + Delphin => UDP-glucose + Delphinidin 3-O-glucoside | cytoplasm | - | AT4G14090 | -
UDP-glucose:anthocyanidin 3-O-D-glucosyltransferase | UDP + Delphinidin 3-O-glucoside => UDP-glucose + Delphinidin | cytoplasm | - | - | -
R07924_c | 28 Albireodelphin <=> 25 Gentiodelphin | cytoplasm | - | LPAT3 [AT1G51260] | -
R07876_c | CoA + Pelargonidin 3-O-(6-caffeoyl-beta-D-glucoside) 5-O-beta-D-glucoside => Caffeoyl-CoA + Pelargonin | cytoplasm | - | - | -
R07874_c | UDP + H+ + Pelargonin => UDP-glucose + Pelargonidin 3-O-glucoside | cytoplasm | - | AT4G14090 | -
UDP-glucose:anthocyanidin 3-O-D-glucosyltransferase | UDP + Pelargonidin 3-O-glucoside => UDP-glucose + Pelargonidin | cytoplasm | - | - | -

Genes: AT4G14090, LPAT3